Curated lipid reactions of one Saccharomyces cerevisiae S288c enzyme (SwissLipids):

1. (2E)-octadecenoyl-CoA + NADPH + H(+) => octadecanoyl-CoA + NADP(+) (RHEA:35353)
2. (2E)-eicosenoyl-CoA + H+ + NADPH => eicosanoyl-CoA + NADP+ (RHEA:39180)
3. NADPH + (2E)-docosenoyl-CoA + H+ => docosanoyl-CoA + NADP+ (RHEA:39192)
4. H+ + (2E)-tetracosenoyl-CoA + NADPH => tetracosanoyl-CoA + NADP+ (RHEA:39204)
5. (2E)-hexacosenoyl-CoA + NADPH + H+ => NADP+ + hexacosanoyl-CoA (RHEA:39216)

Together, these records describe TSC13 (Very-long-chain enoyl-CoA reductase, Q99190), Saccharomyces cerevisiae S288c.